bisphenol AF
Rodentia, Comparative Toxicogenomics Database, MeSH C583074

Effects on cell and tissue processes:
- bisphenol AF results in increased positive regulation of intracellular estrogen receptor signaling pathway, in Uterus (PMID 30192161)
